Pathway figure: Metabolites of the Purine Pathway
Paper: Metabolomic changes in autopsy confirmed Alzheimer's disease. Rima Kaddurah-Daouk, et al. Alzheimers Dement. ;7(3):309-317. PMC3061205, F4
